Curated chemical-gene interactions, Comparative Toxicogenomics Database (part 45 of 72)
Organism: Homo sapiens

- [[Gasoline co-treated with 1-Butanol] results in increased abundance of [the compound co-treated with Polycyclic Aromatic Hydrocarbons]] which results in decreased expression of PPL mRNA (PMID 29432896)
- [Gasoline results in increased abundance of [the compound co-treated with Polycyclic Aromatic Hydrocarbons]] which results in decreased expression of PPL mRNA (PMID 29432896)
- [Vehicle Emissions results in increased abundance of the compound] which results in decreased expression of PPL mRNA (PMID 36877189)
- [Air Pollutants results in increased abundance of the compound] which results in decreased expression of PPM1B mRNA (PMID 37586242)
- [[Gasoline co-treated with Ethanol] results in increased abundance of [the compound co-treated with Polycyclic Aromatic Hydrocarbons]] which results in decreased expression of PPM1B mRNA (PMID 29432896)
- [Air Pollutants results in increased abundance of the compound] which results in decreased expression of PPM1H mRNA (PMID 38156290)
- [Vehicle Emissions results in increased abundance of the compound] which results in increased expression of PPOX mRNA (PMID 36877189)
- [Air Pollutants results in increased abundance of the compound analog] which results in decreased expression of PPP1CA mRNA (PMID 38156290)
- [Air Pollutants results in increased abundance of the compound] which results in decreased expression of PPP1CA mRNA (PMID 38156290)
- [Air Pollutants results in increased abundance of the compound] which results in decreased expression of PPP1CB mRNA (PMID 37586242)
- [Air Pollutants results in increased abundance of the compound] which results in decreased expression of PPP1CC mRNA (PMID 37586242)
- [Air Pollutants results in increased abundance of the compound] which results in decreased expression of PPP1R12A mRNA (PMID 37586242)
- [Air Pollutants results in increased abundance of the compound] which results in increased expression of PPP1R12B mRNA (PMID 37586242)
- [Air Pollutants results in increased abundance of the compound] which results in increased expression of PPP1R12C mRNA (PMID 37586242)
- [Vehicle Emissions results in increased abundance of the compound] which results in increased expression of PPP1R12C mRNA (PMID 36877189)
- [Vehicle Emissions results in increased abundance of the compound] which affects the expression of PPP1R13B mRNA (PMID 36877189)
- [Air Pollutants results in increased abundance of the compound analog] which results in decreased expression of PPP1R13L mRNA (PMID 38156290)
- [Air Pollutants results in increased abundance of the compound] which results in decreased expression of PPP1R13L mRNA (PMID 38156290)
- [Vehicle Emissions results in increased abundance of the compound] which results in increased expression of PPP1R13L mRNA (PMID 36877189)
- [Air Pollutants results in increased abundance of the compound] which results in decreased expression of PPP1R14A mRNA (PMID 38156290)
- [Air Pollutants results in increased abundance of the compound] which results in decreased expression of PPP1R14C mRNA (PMID 38156290)
- [[Gasoline co-treated with Ethanol] results in increased abundance of [the compound co-treated with Polycyclic Aromatic Hydrocarbons]] which results in increased expression of PPP1R14C mRNA (PMID 29432896)
- [[Gasoline co-treated with isobutyl alcohol] results in increased abundance of [the compound co-treated with Polycyclic Aromatic Hydrocarbons]] which results in increased expression of PPP1R14C mRNA (PMID 29432896)
- [Gasoline results in increased abundance of [the compound co-treated with Polycyclic Aromatic Hydrocarbons]] which results in increased expression of PPP1R14C mRNA (PMID 29432896)
- [Air Pollutants results in increased abundance of the compound analog] which results in increased expression of PPP1R15A mRNA (PMID 38156290)
- [Air Pollutants results in increased abundance of the compound] which results in increased expression of PPP1R15A mRNA (PMID 38156290)
- [[Gasoline co-treated with 1-Butanol] results in increased abundance of [the compound co-treated with Polycyclic Aromatic Hydrocarbons]] which results in increased expression of PPP1R15A mRNA (PMID 29432896)
- [[Gasoline co-treated with Ethanol] results in increased abundance of [the compound co-treated with Polycyclic Aromatic Hydrocarbons]] which results in increased expression of PPP1R15A mRNA (PMID 29432896)
- [Gasoline results in increased abundance of [the compound co-treated with Polycyclic Aromatic Hydrocarbons]] which results in increased expression of PPP1R15A mRNA (PMID 29432896)
- oxidized-L-alpha-1-palmitoyl-2-arachidonoyl-sn-glycero-3-phosphorylcholine promotes the reaction [the compound affects the expression of PPP1R15A mRNA] (PMID 17655762)
- the compound promotes the reaction [oxidized-L-alpha-1-palmitoyl-2-arachidonoyl-sn-glycero-3-phosphorylcholine affects the expression of PPP1R15A mRNA] (PMID 17655762)
- [Air Pollutants results in increased abundance of the compound] which results in decreased expression of PPP1R15B mRNA (PMID 37586242)
- [Air Pollutants results in increased abundance of the compound analog] which results in decreased expression of PPP1R16B mRNA (PMID 38156290)
- [Air Pollutants results in increased abundance of the compound] which results in decreased expression of PPP1R16B mRNA (PMID 38156290)
- [Air Pollutants results in increased abundance of the compound] which results in decreased expression of PPP1R1B mRNA (PMID 38156290)
- [Air Pollutants results in increased abundance of the compound] which results in increased expression of PPP1R1B mRNA (PMID 37586242)
- [Air Pollutants results in increased abundance of the compound] which results in increased expression of PPP1R37 mRNA (PMID 37586242)
- [Air Pollutants results in increased abundance of the compound] which results in increased expression of PPP1R3B mRNA (PMID 38156290)
- [Air Pollutants results in increased abundance of the compound] which results in decreased expression of PPP1R3C mRNA (PMID 38156290)
- [Vehicle Emissions results in increased abundance of the compound] which results in increased expression of PPP1R3C mRNA (PMID 36877189)
- [Air Pollutants results in increased abundance of the compound] which results in decreased expression of PPP1R7 mRNA (PMID 37586242)
- [Air Pollutants results in increased abundance of the compound] which results in decreased expression of PPP1R8 mRNA (PMID 37586242)
- [Air Pollutants results in increased abundance of the compound] which results in increased expression of PPP1R9B mRNA (PMID 37586242)
- [Air Pollutants results in increased abundance of the compound] which results in decreased expression of PPP2CA mRNA (PMID 37586242)
- [Air Pollutants results in increased abundance of the compound] which results in increased expression of PPP2CB mRNA (PMID 38156290)
- [[Gasoline co-treated with 1-Butanol] results in increased abundance of [the compound co-treated with Polycyclic Aromatic Hydrocarbons]] which results in increased expression of PPP2R1A mRNA (PMID 29432896)
- [Vehicle Emissions results in increased abundance of the compound] which results in increased expression of PPP2R2B mRNA (PMID 36877189)
- [Air Pollutants results in increased abundance of the compound] which results in decreased expression of PPP2R3A mRNA (PMID 37586242)
- [Air Pollutants results in increased abundance of the compound] which results in increased expression of PPP2R5B mRNA (PMID 38156290)
- [Air Pollutants results in increased abundance of the compound] which results in decreased expression of PPP2R5D mRNA (PMID 38156290)
- [Vehicle Emissions results in increased abundance of the compound] which results in increased expression of PPP2R5D mRNA (PMID 36877189)
- [Air Pollutants results in increased abundance of the compound] which results in decreased expression of PPP2R5E mRNA (PMID 37586242)
- [Air Pollutants results in increased abundance of the compound] which results in decreased expression of PPP3CB mRNA (PMID 37586242)
- [Air Pollutants results in increased abundance of the compound] which results in decreased expression of PPP4R1 mRNA (PMID 37586242)
- [Air Pollutants results in increased abundance of the compound] which results in decreased expression of PPP4R2 mRNA (PMID 37586242)
- [Air Pollutants results in increased abundance of the compound analog] which results in increased expression of PPP4R4 mRNA (PMID 38156290)
- [Air Pollutants results in increased abundance of the compound] which results in increased expression of PPP4R4 mRNA (PMID 38156290)
- [Air Pollutants results in increased abundance of the compound] which results in decreased expression of PPP5C mRNA (PMID 38156290)
- [Air Pollutants results in increased abundance of the compound] which results in decreased expression of PPP6C mRNA (PMID 37586242)
- [Air Pollutants results in increased abundance of the compound] which results in decreased expression of PPP6R1 mRNA (PMID 38156290)
- [[Gasoline co-treated with 1-Butanol] results in increased abundance of [the compound co-treated with Polycyclic Aromatic Hydrocarbons]] which results in decreased expression of PPP6R2 mRNA (PMID 29432896)
- [[Gasoline co-treated with isobutyl alcohol] results in increased abundance of [the compound co-treated with Polycyclic Aromatic Hydrocarbons]] which results in decreased expression of PPP6R2 mRNA (PMID 29432896)
- [Air Pollutants results in increased abundance of the compound] which results in increased expression of PPRC1 mRNA (PMID 38156290)
- [Vehicle Emissions results in increased abundance of the compound] which results in decreased expression of PPRC1 mRNA (PMID 36877189)
- [Air Pollutants results in increased abundance of the compound] which results in decreased expression of PPT1 mRNA (PMID 37586242)
- [Air Pollutants results in increased abundance of the compound] which results in decreased expression of PPT2 mRNA (PMID 38156290)
- [[Gasoline co-treated with 1-Butanol] results in increased abundance of [the compound co-treated with Polycyclic Aromatic Hydrocarbons]] which results in decreased expression of PPWD1 mRNA (PMID 29432896)
- [[Gasoline co-treated with Ethanol] results in increased abundance of [the compound co-treated with Polycyclic Aromatic Hydrocarbons]] which results in decreased expression of PPWD1 mRNA (PMID 29432896)
- [[Gasoline co-treated with isobutyl alcohol] results in increased abundance of [the compound co-treated with Polycyclic Aromatic Hydrocarbons]] which results in decreased expression of PPWD1 mRNA (PMID 29432896)
- [Gasoline results in increased abundance of [the compound co-treated with Polycyclic Aromatic Hydrocarbons]] which results in decreased expression of PPWD1 mRNA (PMID 29432896)
- [Air Pollutants results in increased abundance of the compound] which results in decreased expression of PRADC1 mRNA (PMID 37586242, 38156290)
- [[Gasoline co-treated with 1-Butanol] results in increased abundance of [the compound co-treated with Polycyclic Aromatic Hydrocarbons]] which results in increased expression of PRAG1 mRNA (PMID 29432896)
- [Air Pollutants results in increased abundance of the compound] which results in increased expression of PRB1 mRNA (PMID 37586242)
- [Air Pollutants results in increased abundance of the compound] which results in increased expression of PRB3 mRNA (PMID 37586242)
- [Air Pollutants results in increased abundance of the compound] which results in increased expression of PRB4 mRNA (PMID 37586242)
- [Air Pollutants results in increased abundance of the compound] which results in decreased expression of PRC1 mRNA (PMID 37586242)
- [Vehicle Emissions results in increased abundance of the compound] which results in increased expression of PRCC mRNA (PMID 36877189)
- [Air Pollutants results in increased abundance of the compound analog] which results in increased expression of PRCD mRNA (PMID 38156290)
- [Air Pollutants results in increased abundance of the compound] which results in increased expression of PRDM1 mRNA (PMID 38156290)
- [Air Pollutants results in increased abundance of the compound] which results in increased expression of PRDM12 mRNA (PMID 37586242)
- [Air Pollutants results in increased abundance of the compound analog] which results in increased expression of PRDM4 mRNA (PMID 38156290)
- [Air Pollutants results in increased abundance of the compound] which results in increased expression of PRDM4 mRNA (PMID 38156290)
- [Air Pollutants results in increased abundance of the compound analog] which results in increased expression of PRDM5 mRNA (PMID 38156290)
- [Air Pollutants results in increased abundance of the compound] which results in decreased expression of PRDM5 mRNA (PMID 37586242)
- [Air Pollutants results in increased abundance of the compound] which results in increased expression of PRDM7 mRNA (PMID 37586242)
- [Air Pollutants results in increased abundance of the compound] which results in increased expression of PRDM8 mRNA (PMID 37586242)
- 2-methyl-2H-pyrazole-3-carboxylic acid (2-methyl-4-o-tolylazophenyl)amide inhibits the reaction [the compound results in decreased expression of PRDX1 mRNA] (PMID 28655636)
- [Air Pollutants results in increased abundance of the compound] which results in decreased expression of PRDX4 mRNA (PMID 37586242)
- [Air Pollutants results in increased abundance of the compound] which results in increased expression of PRDX5 protein (PMID 29753072)
- dorsomorphin inhibits the reaction [[Air Pollutants results in increased abundance of the compound] which results in increased expression of PRDX5 protein] (PMID 29753072)
- [PRKAA2 protein affects the susceptibility to [Air Pollutants results in increased abundance of the compound]] which affects the expression of PRDX5 protein (PMID 29753072)
- [Air Pollutants results in increased abundance of the compound] which results in decreased expression of PRDX6 mRNA (PMID 37586242)
- [Air Pollutants results in increased abundance of the compound] which results in decreased expression of PRELID1 mRNA (PMID 37586242)
- [Air Pollutants results in increased abundance of the compound analog] which results in increased expression of PRELID3A mRNA (PMID 38156290)
- [Air Pollutants results in increased abundance of the compound] which results in decreased expression of PRELID3A mRNA (PMID 37586242)
- [Air Pollutants results in increased abundance of the compound] which results in increased expression of PRELID3A mRNA (PMID 38156290)
- [Air Pollutants results in increased abundance of the compound] which results in increased expression of PREPL mRNA (PMID 38156290)
- [Air Pollutants results in increased abundance of the compound analog] which results in decreased expression of PREX1 mRNA (PMID 38156290)
- [Air Pollutants results in increased abundance of the compound] which results in decreased expression of PREX1 mRNA (PMID 38156290)
- the compound inhibits the reaction [Poly I-C results in increased expression of PRF1 protein] (PMID 23618096)
- [Air Pollutants results in increased abundance of the compound analog] which results in decreased expression of PRICKLE1 mRNA (PMID 38156290)
- [Air Pollutants results in increased abundance of the compound] which results in decreased expression of PRICKLE1 mRNA (PMID 38156290)
- [[Gasoline co-treated with 1-Butanol] results in increased abundance of [the compound co-treated with Polycyclic Aromatic Hydrocarbons]] which results in decreased expression of PRICKLE1 mRNA (PMID 29432896)
- [[Gasoline co-treated with Ethanol] results in increased abundance of [the compound co-treated with Polycyclic Aromatic Hydrocarbons]] which results in decreased expression of PRICKLE1 mRNA (PMID 29432896)
- [[Gasoline co-treated with isobutyl alcohol] results in increased abundance of [the compound co-treated with Polycyclic Aromatic Hydrocarbons]] which results in decreased expression of PRICKLE1 mRNA (PMID 29432896)
- [Gasoline results in increased abundance of [the compound co-treated with Polycyclic Aromatic Hydrocarbons]] which results in decreased expression of PRICKLE1 mRNA (PMID 29432896)
- [Vehicle Emissions results in increased abundance of the compound] which results in increased expression of PRICKLE1 mRNA (PMID 36877189)
- [Air Pollutants results in increased abundance of the compound] which results in decreased expression of PRICKLE2 mRNA (PMID 37586242)
- [Vehicle Emissions results in increased abundance of the compound] which results in increased expression of PRICKLE2 mRNA (PMID 36877189)
- [Air Pollutants results in increased abundance of the compound] which results in increased expression of PRICKLE3 mRNA (PMID 37586242)
- [Air Pollutants results in increased abundance of the compound] which results in decreased expression of PRIM1 mRNA (PMID 37586242)
- [Air Pollutants results in increased abundance of the compound] which results in decreased expression of PRIMPOL mRNA (PMID 37586242)
- PRKAA2 protein affects the reaction [[Air Pollutants results in increased abundance of the compound] which results in increased phosphorylation of RELA protein] (PMID 29753072)
- PRKAA2 protein affects the susceptibility to [Air Pollutants results in increased abundance of the compound] (PMID 29753072)
- [Air Pollutants results in increased abundance of the compound] which results in increased expression of PRKAB2 mRNA (PMID 38156290)
- [Vehicle Emissions results in increased abundance of the compound] which results in increased expression of PRKACB mRNA (PMID 36877189)
- [Air Pollutants results in increased abundance of the compound] which results in decreased expression of PRKACG mRNA (PMID 38200189)
- 2-methyl-2H-pyrazole-3-carboxylic acid (2-methyl-4-o-tolylazophenyl)amide inhibits the reaction [the compound results in increased expression of PRKAR1B mRNA] (PMID 28655636)
- [Air Pollutants results in increased abundance of the compound] which results in increased expression of PRKAR1B mRNA (PMID 37586242)
- [Air Pollutants results in increased abundance of the compound] which results in increased expression of PRKAR1B-AS1 mRNA (PMID 38156290)
- [Air Pollutants results in increased abundance of the compound] which results in decreased expression of PRKAR2B mRNA (PMID 37586242)
- [[Vehicle Emissions results in increased abundance of the compound] which co-treated with Allergens] results in increased expression of PRKCB mRNA (PMID 38851342)
- [Air Pollutants results in increased abundance of the compound] which results in decreased expression of PRKCE mRNA (PMID 38156290)
- [Air Pollutants results in increased abundance of the compound] which results in increased expression of PRKCH mRNA (PMID 37586242)
- [Air Pollutants results in increased abundance of the compound analog] which results in increased expression of PRKCQ-AS1 mRNA (PMID 38156290)
- [Air Pollutants results in increased abundance of the compound] which results in increased expression of PRKCSH mRNA (PMID 37586242)
- [[Gasoline co-treated with 1-Butanol] results in increased abundance of [the compound co-treated with Polycyclic Aromatic Hydrocarbons]] which results in increased expression of PRKCSH mRNA (PMID 29432896)
- [Air Pollutants results in increased abundance of the compound] which results in increased expression of PRKCZ-AS1 mRNA (PMID 38156290)
- [Air Pollutants results in increased abundance of the compound] which results in decreased expression of PRKD1 mRNA (PMID 38156290)
- [Vehicle Emissions results in increased abundance of the compound] which results in increased expression of PRKD2 mRNA (PMID 36877189)
- [Air Pollutants results in increased abundance of the compound] which results in increased expression of PRLH mRNA (PMID 37586242)
- [Air Pollutants results in increased abundance of the compound analog] which results in decreased expression of PRLR mRNA (PMID 38156290)
- [Air Pollutants results in increased abundance of the compound] which results in decreased expression of PRLR mRNA (PMID 38156290)
- [Air Pollutants results in increased abundance of the compound] which results in decreased expression of PRMT3 mRNA (PMID 37586242)
- [Air Pollutants results in increased abundance of the compound] which results in increased expression of PRMT3 mRNA (PMID 38156290)
- [Vehicle Emissions results in increased abundance of the compound] which results in increased expression of PRMT5 mRNA (PMID 36877189)
- [Air Pollutants results in increased abundance of the compound] which results in decreased expression of PRMT6 mRNA (PMID 37586242)
- 2-methyl-2H-pyrazole-3-carboxylic acid (2-methyl-4-o-tolylazophenyl)amide inhibits the reaction [the compound results in increased expression of PRMT9 mRNA] (PMID 28655636)
- [Air Pollutants results in increased abundance of the compound] which results in increased expression of PRNP mRNA (PMID 24287918)
- [Air Pollutants results in increased abundance of the compound analog] which results in decreased expression of PROC mRNA (PMID 38156290)
- [Air Pollutants results in increased abundance of the compound] which results in decreased expression of PROC mRNA (PMID 38156290)
- [Air Pollutants results in increased abundance of the compound] which results in increased expression of PROC mRNA (PMID 37586242)
- [[Vehicle Emissions results in increased abundance of the compound] which co-treated with Allergens] results in decreased expression of PROCA1 mRNA (PMID 38851342)
- [Air Pollutants results in increased abundance of the compound] which results in decreased expression of PROCR mRNA (PMID 37586242)
- [Air Pollutants results in increased abundance of the compound] which results in decreased expression of PRODH2 mRNA (PMID 38200189)
- [Vehicle Emissions results in increased abundance of the compound] which results in increased expression of PROM1 mRNA (PMID 36877189)
- [Air Pollutants results in increased abundance of the compound analog] which results in decreased expression of PROM2 mRNA (PMID 38156290)
- [Air Pollutants results in increased abundance of the compound] which results in decreased expression of PROM2 mRNA (PMID 38156290)
- [Vehicle Emissions results in increased abundance of the compound] which results in increased expression of PROM2 mRNA (PMID 36877189)
- [[Gasoline co-treated with 1-Butanol] results in increased abundance of [the compound co-treated with Polycyclic Aromatic Hydrocarbons]] which results in decreased expression of PROSER2 mRNA (PMID 29432896)
- [Air Pollutants results in increased abundance of the compound] which results in increased expression of PROSER3 mRNA (PMID 37586242)
- [Air Pollutants results in increased abundance of the compound] which results in decreased expression of PRPF19 mRNA (PMID 37586242)
- [Vehicle Emissions results in increased abundance of the compound] which affects the expression of PRPF31 mRNA (PMID 36877189)
- [Air Pollutants results in increased abundance of the compound] which results in decreased expression of PRPF38B mRNA (PMID 37586242)
- [Air Pollutants results in increased abundance of the compound] which results in decreased expression of PRPF39 mRNA (PMID 37586242)
- [Air Pollutants results in increased abundance of the compound] which results in decreased expression of PRPF40A mRNA (PMID 37586242)
- [Air Pollutants results in increased abundance of the compound] which results in decreased expression of PRPF40B mRNA (PMID 38156290)
- [Air Pollutants results in increased abundance of the compound] which results in decreased expression of PRPF4B mRNA (PMID 37586242)
- [Air Pollutants results in increased abundance of the compound] which results in decreased expression of PRPF6 mRNA (PMID 35653832)
- [Vehicle Emissions results in increased abundance of the compound] which results in increased expression of PRPF8 mRNA (PMID 36877189)
- [Air Pollutants results in increased abundance of the compound] which results in decreased expression of PRPS1 mRNA (PMID 37586242)
- [[Gasoline co-treated with 1-Butanol] results in increased abundance of [the compound co-treated with Polycyclic Aromatic Hydrocarbons]] which results in decreased expression of PRPS1 mRNA (PMID 29432896)
- [Air Pollutants results in increased abundance of the compound] which results in decreased expression of PRPS2 mRNA (PMID 37586242)
- [Air Pollutants results in increased abundance of the compound] which results in decreased expression of PRPSAP2 mRNA (PMID 37586242)
- [Vehicle Emissions results in increased abundance of the compound] which results in decreased expression of PRPSAP2 mRNA (PMID 36877189)
- [Air Pollutants results in increased abundance of the compound] which results in decreased expression of PRR11 mRNA (PMID 38156290)
- [Air Pollutants results in increased abundance of the compound] which results in decreased expression of PRR12 mRNA (PMID 38156290)
- [Air Pollutants results in increased abundance of the compound] which results in increased expression of PRR12 mRNA (PMID 37586242)
- [Air Pollutants results in increased abundance of the compound] which results in increased expression of PRR14 mRNA (PMID 37586242)
- [Air Pollutants results in increased abundance of the compound] which results in decreased expression of PRR15 mRNA (PMID 38200189)
- [Air Pollutants results in increased abundance of the compound analog] which results in decreased expression of PRR15L mRNA (PMID 38156290)
- [Air Pollutants results in increased abundance of the compound] which results in decreased expression of PRR15L mRNA (PMID 38156290)
- [Air Pollutants results in increased abundance of the compound] which results in decreased expression of PRR16 mRNA (PMID 37586242, 38156290)
- [Air Pollutants results in increased abundance of the compound analog] which results in decreased expression of PRR19 mRNA (PMID 38156290)
- [Air Pollutants results in increased abundance of the compound] which results in decreased expression of PRR19 mRNA (PMID 38156290)
- [Air Pollutants results in increased abundance of the compound] which results in increased expression of PRR4 mRNA (PMID 37586242)
- 2-methyl-2H-pyrazole-3-carboxylic acid (2-methyl-4-o-tolylazophenyl)amide inhibits the reaction [the compound results in decreased expression of PRR5L mRNA] (PMID 28655636)
- [Air Pollutants results in increased abundance of the compound analog] which results in decreased expression of PRR5L mRNA (PMID 38156290)
- [Air Pollutants results in increased abundance of the compound] which results in decreased expression of PRR5L mRNA (PMID 38156290)
- [[Gasoline co-treated with 1-Butanol] results in increased abundance of [the compound co-treated with Polycyclic Aromatic Hydrocarbons]] which results in decreased expression of PRR5L mRNA (PMID 29432896)
- [[Gasoline co-treated with 1-Butanol] results in increased abundance of [the compound co-treated with Polycyclic Aromatic Hydrocarbons]] which results in increased expression of PRR7 mRNA (PMID 29432896)
- [Air Pollutants results in increased abundance of the compound] which results in decreased expression of PRRC1 mRNA (PMID 37586242)
- [[Gasoline co-treated with Ethanol] results in increased abundance of [the compound co-treated with Polycyclic Aromatic Hydrocarbons]] which results in decreased expression of PRRC2C mRNA (PMID 29432896)
- [Air Pollutants results in increased abundance of the compound] which results in decreased expression of PRRG1 mRNA (PMID 37586242)
- [Air Pollutants results in increased abundance of the compound] which affects the methylation of PRRT1 gene (PMID 29935799)
- [Air Pollutants results in increased abundance of the compound analog] which results in decreased expression of PRRT2 mRNA (PMID 38156290)
- [Air Pollutants results in increased abundance of the compound] which results in decreased expression of PRRT2 mRNA (PMID 38156290)
- [Air Pollutants results in increased abundance of the compound] which results in decreased expression of PRRT3 mRNA (PMID 38156290)
- [Air Pollutants results in increased abundance of the compound] which results in decreased expression of PRRX1 mRNA (PMID 37586242)
- [Air Pollutants results in increased abundance of the compound] which results in decreased expression of PRSS12 mRNA (PMID 38156290)
- [Air Pollutants results in increased abundance of the compound] which results in increased expression of PRSS21 mRNA (PMID 38156290)
- [Air Pollutants results in increased abundance of the compound analog] which results in decreased expression of PRSS23 mRNA (PMID 38156290)
- [Air Pollutants results in increased abundance of the compound] which results in decreased expression of PRSS23 mRNA (PMID 37586242, 38156290)
- [[Gasoline co-treated with 1-Butanol] results in increased abundance of [the compound co-treated with Polycyclic Aromatic Hydrocarbons]] which results in decreased expression of PRSS23 mRNA (PMID 29432896)
- [[Gasoline co-treated with Ethanol] results in increased abundance of [the compound co-treated with Polycyclic Aromatic Hydrocarbons]] which results in decreased expression of PRSS23 mRNA (PMID 29432896)
- [Gasoline results in increased abundance of [the compound co-treated with Polycyclic Aromatic Hydrocarbons]] which results in decreased expression of PRSS23 mRNA (PMID 29432896)
- [Vehicle Emissions results in increased abundance of the compound] which results in increased expression of PRSS23 mRNA (PMID 36877189)
- [Air Pollutants results in increased abundance of the compound] which results in increased expression of PRSS27 mRNA (PMID 37586242)
- [Air Pollutants results in increased abundance of the compound] which results in decreased expression of PRSS35 mRNA (PMID 37586242)
- [Air Pollutants results in increased abundance of the compound] which results in increased expression of PRSS8 mRNA (PMID 37586242)
- [Air Pollutants results in increased abundance of the compound] which results in decreased expression of PRTFDC1 mRNA (PMID 37586242)
- [Air Pollutants results in increased abundance of the compound] which results in increased expression of PRTFDC1 mRNA (PMID 38156290)

Compound: Particulate Matter (MeSH D052638)
